2,6-dibromobenzoquinone
Cricetulus griseus, Comparative Toxicogenomics Database, MeSH C034593

Effects on cell and tissue processes:
- 2,6-dibromobenzoquinone results in decreased cell population proliferation, in CHO Cells (PMID 26327680)
